MIR21: innate immunity interactions
Curated in InnateDB. Organism: Homo sapiens.

- LRRFIP1 interacts with MIR21 (transcriptional regulation; MIR21 dna). enzymatic study, astrocyte, glioma cell line, PMID 19559015
- STAT3 interacts with MIR21 (physical association; MIR21 dna). chromatin immunoprecipitation assay, myeloma cell line, PMID 17496199
- TGFBR2 interacts with MIR21 (transcriptional regulation; MIR21 rna, TGFBR2 rna). enzymatic study, stem cell, adipose tissue, PMID 19816956
- TLR8 interacts with MIR21 (physical association; MIR21 rna). anti bait coimmunoprecipitation, epithelial cell, embryonic kidney cell line, PMID 22753494